Pathway: methylglyoxal degradation
Organism: Neisseria meningitidis serogroup B (strain ATCC BAA-335 / MC58)

Class: Secondary metabolite metabolism

Sub-pathway: (R)-lactate from methylglyoxal
Step 1 of 2: Lactoylglutathione lyase, gene gloA (NMB0340), UniProt P0A0T3, EC 4.4.1.5
  (R)-S-lactoylglutathione = methylglyoxal + glutathione [RHEA:19069]
  Cofactors: Ni(2+)
  Function: Catalyzes the conversion of hemimercaptal, formed from methylglyoxal and glutathione, to S-lactoylglutathione.
Step 2 of 2: Hydroxyacylglutathione hydrolase, gene gloB (NMB1997), UniProt Q9JXK4, EC 3.1.2.6
  an S-(2-hydroxyacyl)glutathione + H2O = a 2-hydroxy carboxylate + glutathione + H(+) [RHEA:21864]
  Cofactors: Zn(2+)
  Evidence for the pathway: by sequence model
